Regulation of sprouting angiogenesis enabled by ehd2a and ehd2b Drer
Organism: Danio rerio
Type: Gene Ontology causal activity model

Activities:
1. activity of ehd2a [PMID 34820962]
   is causally upstream of or within regulation of sprouting angiogenesis [PMID 34820962]

2. activity of ehd2b [PMID 34820962]
   is causally upstream of or within regulation of sprouting angiogenesis [PMID 34820962]

Gene products: ehd2a, ehd2b